CCNB1IP1: innate immunity interactions
Curated in InnateDB. Organism: Homo sapiens.

APP physically associates with CCNB1IP1 (physical association). protein array, PMID 21832049